Candidate Homo sapiens genes, from OCR of the figure and alias matching: RBP4, STRA6, LRAT, CRABP2

Caption: Retinoic acid signaling pathway. Retinol travels in the bloodstream in association with RBP4. Retinol can enter the target cell handled by STRA6 (binds RBP4 with high affinity), or by membrane diffusion. Inside the cell, retinol travels in association with CRBP1. Retinol can be interconverted into Retinyl esters (cellular storage) by LRAT or be transformed into retinal by RDH/ADH enzymes. Afterwards, retinal is oxidized to retinoic acid by RALDH enzymes. CYP26 degradative enzymes tightly regulate the intracellular levels of retinoic acid. Retinoic acid can travel to the neighboring cells to act in a paracrine fashion or be transported to the nucleus bound to CRABP2. In the nucleus, retinoic acid interacts with RAR and RXR nuclear receptors, which form a heterodimer that recognizes RARE sequences in the promoter region of target genes, thus modulating transcription.
Paper: Retinoic Acid: A Key Regulator of Lung Development. Hugo Fernandes-Silva, et al. Biomolecules. 2020 Jan;10(1):152. PMC7022928, F1
Pathway figure: Retinoic acid signaling pathway
